Curated chemical-gene interactions, Comparative Toxicogenomics Database (part 11 of 41)
Organism: Mus musculus

- [propiconazole affects the susceptibility to the compound] which affects the expression of CYP2B13 mRNA (PMID 39718591)
- [Streptozocin co-treated with the compound] results in increased expression of CYP2B13 mRNA (PMID 29127188)
- [the compound co-treated with Tobacco Smoke Pollution] results in increased activity of CYP2B19 protein (PMID 29688711)
- [the compound co-treated with 2-chloro-N-(4-chlorobiphenyl-2-yl)nicotinamide co-treated with Captan co-treated with Chlorpyrifos co-treated with thiacloprid co-treated with Thiophanate co-treated with Ziram] results in increased expression of CYP2B9 mRNA (PMID 32745781)
- [the compound co-treated with Quercetin] affects the expression of CYP2B9 mRNA (PMID 25047408)
- Resveratrol inhibits the reaction [the compound affects the expression of CYP2B9 mRNA] (PMID 17086191)
- [Streptozocin co-treated with the compound] results in increased expression of CYP2B9 mRNA (PMID 29127188)
- 3,4,3',4'-tetrachlorobiphenyl inhibits the reaction [the compound results in increased expression of CYP2C23 mRNA] (PMID 19467301)
- [the compound co-treated with Dietary Sucrose] results in decreased expression of CYP2C23 mRNA (PMID 28433925)
- alpha-Tocopherol inhibits the reaction [[the compound co-treated with Fructose] results in increased expression of CYP2C29 protein] (PMID 26102010)
- [the compound co-treated with 2-chloro-N-(4-chlorobiphenyl-2-yl)nicotinamide co-treated with Captan co-treated with Chlorpyrifos co-treated with thiacloprid co-treated with Thiophanate co-treated with Ziram] results in increased expression of CYP2C29 mRNA (PMID 32745781)
- [the compound co-treated with Dietary Sucrose] results in decreased expression of CYP2C29 mRNA (PMID 28433925)
- [the compound co-treated with Fructose] results in increased expression of CYP2C29 mRNA (PMID 26102010)
- [the compound co-treated with Fructose] results in increased expression of CYP2C29 protein (PMID 26102010)
- [the compound co-treated with perfluorooctane sulfonic acid] results in increased expression of CYP2C29 mRNA (PMID 32979393, 33483757)
- [the compound co-treated with perfluorooctane sulfonic acid] results in increased expression of CYP2C29 protein (PMID 32979393)
- [the compound results in increased susceptibility to Chlorpyrifos] which results in decreased expression of CYP2C29 mRNA (PMID 29935250)
- [perfluorooctane sulfonic acid co-treated with the compound co-treated with Dietary Carbohydrates] results in increased expression of CYP2C29 protein (PMID 32991729)
- tetrahydrocurcumin inhibits the reaction [[the compound co-treated with Fructose] results in increased expression of CYP2C29 mRNA] (PMID 26102010)
- tetrahydrocurcumin inhibits the reaction [[the compound co-treated with Fructose] results in increased expression of CYP2C29 protein] (PMID 26102010)
- 3,4,3',4'-tetrachlorobiphenyl inhibits the reaction [the compound results in increased expression of CYP2C37 mRNA] (PMID 19467301)
- [the compound co-treated with Dietary Sucrose] results in decreased expression of CYP2C37 mRNA (PMID 28433925)
- [perfluorooctane sulfonic acid co-treated with the compound co-treated with Dietary Carbohydrates] results in increased expression of CYP2C37 protein (PMID 32991729)
- [the compound co-treated with Dietary Sucrose] results in increased expression of CYP2C38 mRNA (PMID 28433925)
- [the compound co-treated with Dietary Sucrose] results in decreased expression of CYP2C39 mRNA (PMID 28433925)
- [Streptozocin co-treated with the compound] results in increased expression of CYP2C39 mRNA (PMID 29127188)
- [the compound co-treated with Dietary Sucrose] results in decreased expression of CYP2C50 mRNA (PMID 28433925)
- [perfluorooctane sulfonic acid co-treated with the compound co-treated with Dietary Carbohydrates] results in increased expression of CYP2C50 protein (PMID 32991729)
- Quercetin inhibits the reaction [the compound results in decreased expression of CYP2C50 mRNA] (PMID 22447684)
- [the compound co-treated with Dietary Sucrose] results in decreased expression of CYP2C54 mRNA (PMID 28433925)
- [the compound co-treated with Tobacco Smoke Pollution] results in increased activity of CYP2C54 protein (PMID 29688711)
- [the compound co-treated with bisphenol AF] results in increased expression of CYP2C55 mRNA (PMID 36632902)
- [the compound co-treated with bisphenol F] results in increased expression of CYP2C55 mRNA (PMID 36632902)
- [the compound co-treated with perfluoro-n-nonanoic acid] results in increased expression of CYP2C55 mRNA (PMID 33483757)
- [the compound co-treated with perfluorooctane sulfonic acid] results in increased expression of CYP2C55 mRNA (PMID 33483757)
- [the compound deficiency co-treated with systhane] results in increased expression of CYP2C55 mRNA (PMID 36511616)
- [the compound co-treated with bisphenol A] results in increased expression of CYP2C70 mRNA (PMID 36632902)
- [the compound co-treated with Tobacco Smoke Pollution] results in decreased activity of CYP2C70 protein (PMID 29688711)
- 3,4,3',4'-tetrachlorobiphenyl inhibits the reaction [the compound results in increased expression of CYP2D10 mRNA] (PMID 19467301)
- [the compound co-treated with Tobacco Smoke Pollution] results in increased activity of CYP2D10 protein (PMID 29688711)
- 3,4,3',4'-tetrachlorobiphenyl inhibits the reaction [the compound results in increased expression of CYP2D26 mRNA] (PMID 19467301)
- [the compound co-treated with Tobacco Smoke Pollution] results in increased activity of CYP2D26 protein (PMID 29688711)
- [the compound co-treated with Dietary Sucrose] results in increased expression of CYP2D40 mRNA (PMID 28433925)
- [the compound co-treated with Tobacco Smoke Pollution] results in increased activity of CYP2D9 protein (PMID 29688711)
- 7-hydroxycoumarin inhibits the reaction [the compound results in increased activity of CYP2E1 protein] (PMID 24661945)
- CYP2E1 protein affects the reaction [[bromodichloromethane co-treated with the compound] results in increased expression of IFNG mRNA] (PMID 24211274)
- CYP2E1 protein affects the reaction [[bromodichloromethane co-treated with the compound] results in increased expression of IL1B mRNA] (PMID 24211274)
- CYP2E1 protein affects the reaction [[bromodichloromethane co-treated with the compound] results in increased expression of IL2 mRNA] (PMID 24211274)
- CYP2E1 protein affects the susceptibility to [bromodichloromethane co-treated with the compound] (PMID 24211274)
- [the compound co-treated with bromodichloromethane] results in increased expression of CYP2E1 protein (PMID 23438451)
- [the compound co-treated with Cholesterol, Dietary co-treated with Dietary Sucrose co-treated with Fructose co-treated with Ethanol] results in increased expression of CYP2E1 mRNA (PMID 37271273)
- [the compound co-treated with Cholesterol, Dietary co-treated with Dietary Sucrose co-treated with Fructose co-treated with Ethanol] results in increased expression of CYP2E1 protein (PMID 37271273)
- [the compound co-treated with Cholesterol, Dietary co-treated with Dietary Sucrose co-treated with Fructose] results in increased expression of CYP2E1 mRNA (PMID 37271273)
- [the compound co-treated with Tobacco Smoke Pollution] results in increased activity of CYP2E1 protein (PMID 29688711)
- Hymecromone inhibits the reaction [the compound results in increased activity of CYP2E1 protein] (PMID 24661945)
- [the compound co-treated with Tobacco Smoke Pollution] affects the activity of CYP2F2 protein (PMID 29688711)
- [the compound co-treated with Dietary Sucrose] results in decreased expression of CYP2G1 mRNA (PMID 28433925)
- [the compound co-treated with Dietary Sucrose] results in decreased expression of CYP2J9 mRNA (PMID 28433925)
- [the compound co-treated with Dietary Sucrose] results in decreased expression of CYP2R1 mRNA (PMID 28433925)
- [the compound co-treated with Tobacco Smoke Pollution] results in increased activity of CYP2S1 protein (PMID 29688711)
- [the compound co-treated with Dietary Sucrose] results in decreased expression of CYP2U1 mRNA (PMID 28433925)
- [the compound co-treated with Dietary Sucrose] results in decreased expression of CYP39A1 mRNA (PMID 28433925)
- [the compound co-treated with perfluoro-n-nonanoic acid] results in decreased expression of CYP39A1 mRNA (PMID 33483757)
- [the compound co-treated with perfluorooctane sulfonic acid] results in decreased expression of CYP39A1 mRNA (PMID 33483757)
- [the compound co-treated with Tobacco Smoke Pollution] affects the activity of CYP39A1 protein (PMID 29688711)
- alpha-Tocopherol inhibits the reaction [[the compound co-treated with Fructose] results in increased expression of CYP3A11 mRNA] (PMID 26102010)
- [CYP3A11 protein co-treated with CYP3A16 protein co-treated with CYP3A25 protein co-treated with CYP3A41A protein co-treated with CYP3A44 protein co-treated with CYP3A57 protein co-treated with CYP3A59 protein] affects the susceptibility to the compound (PMID 29738703)
- [[CYP3A11 protein co-treated with CYP3A16 protein co-treated with CYP3A25 protein co-treated with CYP3A41A protein co-treated with CYP3A44 protein co-treated with CYP3A57 protein co-treated with CYP3A59 protein] affects the susceptibility to the compound] which affects the abundance of 3-Hydroxybutyric Acid (PMID 29738703)
- [[CYP3A11 protein co-treated with CYP3A16 protein co-treated with CYP3A25 protein co-treated with CYP3A41A protein co-treated with CYP3A44 protein co-treated with CYP3A57 protein co-treated with CYP3A59 protein] affects the susceptibility to the compound] which affects the abundance of Phosphatidic Acids (PMID 29738703)
- [[CYP3A11 protein co-treated with CYP3A16 protein co-treated with CYP3A25 protein co-treated with CYP3A41A protein co-treated with CYP3A44 protein co-treated with CYP3A57 protein co-treated with CYP3A59 protein] affects the susceptibility to the compound] which affects the abundance of Phosphatidylglycerols (PMID 29738703)
- [[CYP3A11 protein co-treated with CYP3A16 protein co-treated with CYP3A25 protein co-treated with CYP3A41A protein co-treated with CYP3A44 protein co-treated with CYP3A57 protein co-treated with CYP3A59 protein] affects the susceptibility to the compound] which affects the abundance of Phosphatidylinositols (PMID 29738703)
- [[CYP3A11 protein co-treated with CYP3A16 protein co-treated with CYP3A25 protein co-treated with CYP3A41A protein co-treated with CYP3A44 protein co-treated with CYP3A57 protein co-treated with CYP3A59 protein] affects the susceptibility to the compound] which affects the abundance of Phosphatidylserines (PMID 29738703)
- [[CYP3A11 protein co-treated with CYP3A16 protein co-treated with CYP3A25 protein co-treated with CYP3A41A protein co-treated with CYP3A44 protein co-treated with CYP3A57 protein co-treated with CYP3A59 protein] affects the susceptibility to the compound] which affects the abundance of Sphingomyelins (PMID 29738703)
- [[CYP3A11 protein co-treated with CYP3A16 protein co-treated with CYP3A25 protein co-treated with CYP3A41A protein co-treated with CYP3A44 protein co-treated with CYP3A57 protein co-treated with CYP3A59 protein] affects the susceptibility to the compound] which affects the expression of FASN mRNA (PMID 29738703)
- [[CYP3A11 protein co-treated with CYP3A16 protein co-treated with CYP3A25 protein co-treated with CYP3A41A protein co-treated with CYP3A44 protein co-treated with CYP3A57 protein co-treated with CYP3A59 protein] affects the susceptibility to the compound] which affects the expression of IL6 mRNA (PMID 29738703)
- [[CYP3A11 protein co-treated with CYP3A16 protein co-treated with CYP3A25 protein co-treated with CYP3A41A protein co-treated with CYP3A44 protein co-treated with CYP3A57 protein co-treated with CYP3A59 protein] affects the susceptibility to the compound] which affects the expression of NR1I2 mRNA (PMID 29738703)
- [[CYP3A11 protein co-treated with CYP3A16 protein co-treated with CYP3A25 protein co-treated with CYP3A41A protein co-treated with CYP3A44 protein co-treated with CYP3A57 protein co-treated with CYP3A59 protein] affects the susceptibility to the compound] which affects the expression of SLC27A1 mRNA (PMID 29738703)
- [[CYP3A11 protein co-treated with CYP3A16 protein co-treated with CYP3A25 protein co-treated with CYP3A41A protein co-treated with CYP3A44 protein co-treated with CYP3A57 protein co-treated with CYP3A59 protein] affects the susceptibility to the compound] which affects the expression of SREBF1 mRNA (PMID 29738703)
- [the compound co-treated with Dietary Sucrose] inhibits the reaction [[bisphenol A co-treated with Diethylhexyl Phthalate co-treated with Tetrachlorodibenzodioxin co-treated with 2,4,5,2',4',5'-hexachlorobiphenyl] results in increased expression of CYP3A11 mRNA] (PMID 30722647)
- [the compound co-treated with Fructose] results in increased expression of CYP3A11 mRNA (PMID 26102010)
- [the compound co-treated with obeticholic acid] results in decreased expression of CYP3A11 protein (PMID 35267068)
- [the compound co-treated with perfluorooctane sulfonic acid] results in increased expression of CYP3A11 mRNA (PMID 32979393)
- [the compound co-treated with perfluorooctane sulfonic acid] results in increased expression of CYP3A11 protein (PMID 32979393)
- [the compound co-treated with PX-102] results in decreased expression of CYP3A11 protein (PMID 35267068)
- [the compound co-treated with Streptozocin] results in decreased expression of CYP3A11 mRNA (PMID 29382564)
- [the compound co-treated with Tobacco Smoke Pollution] results in decreased activity of CYP3A11 protein (PMID 29688711)
- [the compound deficiency co-treated with systhane] results in increased expression of CYP3A11 mRNA (PMID 36511616)
- [Dietary Sucrose co-treated with the compound co-treated with bisphenol A co-treated with Diethylhexyl Phthalate co-treated with Tetrachlorodibenzodioxin co-treated with 2,4,5,2',4',5'-hexachlorobiphenyl] results in decreased expression of CYP3A11 mRNA (PMID 30722647)
- [Dietary Sucrose co-treated with the compound] results in decreased expression of CYP3A11 mRNA (PMID 30722647)
- IL6 protein affects the reaction [the compound results in decreased expression of CYP3A11 mRNA] (PMID 29177473)
- [imidacloprid co-treated with the compound] results in increased expression of CYP3A11 mRNA (PMID 33487623)
- [propiconazole affects the susceptibility to the compound] which affects the expression of CYP3A11 mRNA (PMID 39718591)
- tetrahydrocurcumin inhibits the reaction [[the compound co-treated with Fructose] results in increased expression of CYP3A11 mRNA] (PMID 26102010)
- [the compound co-treated with Dietary Sucrose] results in increased expression of CYP3A13 mRNA (PMID 28433925)
- [the compound co-treated with Tobacco Smoke Pollution] results in increased activity of CYP3A13 protein (PMID 29688711)
- Diethylhexyl Phthalate inhibits the reaction [[Streptozocin co-treated with the compound] results in decreased expression of CYP3A16 mRNA] (PMID 33484791)
- [Streptozocin co-treated with the compound] results in decreased expression of CYP3A16 mRNA (PMID 33484791)
- 3,4,3',4'-tetrachlorobiphenyl inhibits the reaction [the compound results in increased expression of CYP3A25 mRNA] (PMID 19467301)
- [the compound co-treated with Choline deficiency] results in decreased expression of CYP3A25 mRNA (PMID 29246445)
- PANX1 gene mutant form inhibits the reaction [[the compound co-treated with Choline deficiency] results in decreased expression of CYP3A25 mRNA] (PMID 29246445)
- [the compound co-treated with perfluoro-n-nonanoic acid] results in increased expression of CYP3A44 mRNA (PMID 33483757)
- [the compound co-treated with perfluorooctane sulfonic acid] results in increased expression of CYP3A44 mRNA (PMID 33483757)
- [the compound co-treated with Choline deficiency] results in decreased expression of CYP3A57 mRNA (PMID 29246445)
- PANX1 gene mutant form inhibits the reaction [[the compound co-treated with Choline deficiency] results in decreased expression of CYP3A57 mRNA] (PMID 29246445)
- [Streptozocin co-treated with the compound co-treated with Diethylhexyl Phthalate] results in decreased expression of CYP3A57 mRNA (PMID 33484791)
- [the compound co-treated with Choline deficiency] results in decreased expression of CYP3A59 mRNA (PMID 29246445)
- [the compound co-treated with Quercetin] affects the expression of CYP3A59 mRNA (PMID 25047408)
- PANX1 gene mutant form inhibits the reaction [[the compound co-treated with Choline deficiency] results in decreased expression of CYP3A59 mRNA] (PMID 29246445)
- [Streptozocin co-treated with the compound co-treated with Diethylhexyl Phthalate] results in increased expression of CYP3A63-PS mRNA (PMID 33484791)
- [alisol B co-treated with the compound co-treated with Carbon Tetrachloride] results in decreased expression of CYP4A10 mRNA (PMID 35745142)
- [the compound co-treated with bisphenol AF] results in decreased expression of CYP4A10 mRNA (PMID 36632902)
- [the compound co-treated with bisphenol A] results in decreased expression of CYP4A10 mRNA (PMID 36632902)
- [the compound co-treated with bisphenol F] results in decreased expression of CYP4A10 mRNA (PMID 36632902)
- [the compound co-treated with Dietary Sucrose] results in increased expression of CYP4A10 mRNA (PMID 28433925)
- [the compound co-treated with perfluorooctane sulfonic acid] results in increased expression of CYP4A10 mRNA (PMID 32979393)
- [the compound co-treated with perfluorooctane sulfonic acid] results in increased expression of CYP4A10 protein (PMID 32979393)
- the compound promotes the reaction [perfluorooctanoic acid results in increased expression of CYP4A10 mRNA] (PMID 30711707)
- [Quercetin co-treated with the compound] affects the expression of CYP4A10 mRNA (PMID 23359794)
- [the compound co-treated with Dietary Sucrose] results in decreased expression of CYP4A12A mRNA (PMID 28433925)
- [the compound co-treated with perfluorooctane sulfonic acid] results in increased expression of CYP4A12A mRNA (PMID 32979393)
- [the compound co-treated with perfluorooctane sulfonic acid] results in increased expression of CYP4A12A protein (PMID 32979393)
- [perfluorooctane sulfonic acid co-treated with the compound co-treated with Dietary Carbohydrates] results in increased expression of CYP4A12A protein (PMID 32991729)
- perfluorooctane sulfonic acid inhibits the reaction [the compound results in decreased expression of CYP4A12A mRNA] (PMID 32979393)
- [the compound co-treated with perfluoro-n-nonanoic acid] results in increased expression of CYP4A12B mRNA (PMID 33483757)
- [the compound co-treated with perfluorooctane sulfonic acid] results in increased expression of CYP4A12B mRNA (PMID 33483757)
- [alisol B co-treated with the compound co-treated with Carbon Tetrachloride] results in decreased expression of CYP4A14 mRNA (PMID 35745142)
- [the compound co-treated with 2-chloro-N-(4-chlorobiphenyl-2-yl)nicotinamide co-treated with Captan co-treated with Chlorpyrifos co-treated with thiacloprid co-treated with Thiophanate co-treated with Ziram] results in increased expression of CYP4A14 mRNA (PMID 32745781)
- [the compound co-treated with bisphenol AF] results in decreased expression of CYP4A14 mRNA (PMID 36632902)
- [the compound co-treated with bisphenol A] results in decreased expression of CYP4A14 mRNA (PMID 36632902)
- [the compound co-treated with bisphenol F] results in decreased expression of CYP4A14 mRNA (PMID 36632902)
- [the compound co-treated with Dietary Sucrose] results in increased expression of CYP4A14 mRNA (PMID 28433925)
- [the compound co-treated with perfluorooctane sulfonic acid] results in increased expression of CYP4A14 mRNA (PMID 32979393)
- [the compound co-treated with perfluorooctane sulfonic acid] results in increased expression of CYP4A14 protein (PMID 32979393)
- [perfluorohexanesulfonic acid co-treated with the compound co-treated with Dietary Carbohydrates] results in increased expression of CYP4A14 mRNA (PMID 32991729)
- [perfluorooctane sulfonic acid co-treated with the compound co-treated with Dietary Carbohydrates] results in increased expression of CYP4A14 mRNA (PMID 32991729)
- [perfluorooctane sulfonic acid co-treated with the compound co-treated with Dietary Carbohydrates] results in increased expression of CYP4A14 protein (PMID 32991729)
- [Quercetin co-treated with the compound] affects the expression of CYP4A14 mRNA (PMID 23359794)
- 3,4,3',4'-tetrachlorobiphenyl inhibits the reaction [the compound results in increased expression of CYP4A31 mRNA] (PMID 19467301)
- [the compound co-treated with bisphenol AF] results in increased expression of CYP4A31 mRNA (PMID 36632902)
- [the compound co-treated with Dietary Sucrose] results in increased expression of CYP4A31 mRNA (PMID 28433925)
- [the compound co-treated with perfluoro-n-nonanoic acid] results in increased expression of CYP4A31 mRNA (PMID 33483757)
- [Quercetin co-treated with the compound] affects the expression of CYP4A31 mRNA (PMID 23359794)
- [the compound co-treated with Tobacco Smoke Pollution] results in increased activity of CYP4B1 protein (PMID 29688711)
- [Streptozocin co-treated with the compound] results in decreased expression of CYP4F14 mRNA (PMID 29127188)
- Rimonabant inhibits the reaction [the compound results in increased expression of CYP4V3 mRNA] (PMID 19030233)
- [the compound co-treated with Dietary Sucrose] results in decreased expression of CYP51 mRNA (PMID 28433925, 30722647)
- [the compound co-treated with Tobacco Smoke Pollution] results in decreased activity of CYP51 protein (PMID 29688711)
- [Dietary Sucrose co-treated with the compound co-treated with bisphenol A co-treated with Diethylhexyl Phthalate co-treated with Tetrachlorodibenzodioxin co-treated with 2,4,5,2',4',5'-hexachlorobiphenyl] results in decreased expression of CYP51 mRNA (PMID 30722647)
- 3,4,3',4'-tetrachlorobiphenyl inhibits the reaction [the compound results in increased expression of CYP7A1 mRNA] (PMID 19467301)
- Coptidis rhizoma extract inhibits the reaction [the compound results in increased expression of CYP7A1 mRNA] (PMID 38103844)
- [the compound co-treated with bisphenol AF] results in increased expression of CYP7A1 mRNA (PMID 36632902)
- [the compound co-treated with bisphenol A] results in increased expression of CYP7A1 mRNA (PMID 36632902)
- [the compound co-treated with Dietary Sucrose] results in increased expression of CYP7A1 mRNA (PMID 28433925, 30722647)
- [the compound co-treated with perfluoro-n-nonanoic acid] results in decreased expression of CYP7A1 mRNA (PMID 33483757)
- [the compound co-treated with Streptozocin] results in decreased expression of CYP7A1 mRNA (PMID 29382564)
- [the compound co-treated with Streptozocin] results in decreased expression of CYP7A1 protein (PMID 29382564)
- the compound inhibits the reaction [endosulfan sulfate results in increased expression of CYP7A1 mRNA] (PMID 33070067)
- FGF15 gene mutant form inhibits the reaction [the compound results in decreased expression of CYP7A1 mRNA] (PMID 28673684)
- Oligosaccharides promotes the reaction [the compound results in increased expression of CYP7A1 mRNA] (PMID 28549616)
- Oligosaccharides promotes the reaction [the compound results in increased expression of CYP7A1 protein] (PMID 28549616)
- [Sodium Cholate co-treated with the compound] results in decreased expression of CYP7A1 mRNA (PMID 23665937)
- tectorigenin inhibits the reaction [the compound results in decreased expression of CYP7A1 mRNA] (PMID 35390440)
- tectorigenin inhibits the reaction [the compound results in decreased expression of CYP7A1 protein] (PMID 35390440)
- [Tetrachlorodibenzodioxin co-treated with bisphenol A co-treated with 2,4,5,2',4',5'-hexachlorobiphenyl co-treated with Diethylhexyl Phthalate co-treated with the compound] results in increased expression of CYP7A1 mRNA (PMID 23756648)
- torularhodin inhibits the reaction [the compound results in decreased expression of CYP7A1 protein] (PMID 36234935)
- [the compound co-treated with Streptozocin] results in decreased expression of CYP7B1 mRNA (PMID 29382564)
- [Streptozocin co-treated with the compound] results in decreased expression of CYP7B1 mRNA (PMID 29127188)
- Anticholesteremic Agents inhibits the reaction [[the compound co-treated with Dietary Sucrose] results in decreased expression of CYP8B1 mRNA] (PMID 28275691)
- [the compound co-treated with Dietary Sucrose] results in decreased expression of CYP8B1 mRNA (PMID 28275691)
- [the compound co-treated with Streptozocin] results in decreased expression of CYP8B1 mRNA (PMID 29382564)
- [the compound co-treated with Tobacco Smoke Pollution] results in increased activity of CYP8B1 protein (PMID 29688711)
- [Oligosaccharides co-treated with the compound] results in increased expression of CYP8B1 mRNA (PMID 28549616)
- [Oligosaccharides co-treated with the compound] results in increased expression of CYP8B1 protein (PMID 28549616)
- 3,4,3',4'-tetrachlorobiphenyl inhibits the reaction [the compound results in increased expression of D1ERTD507E mRNA] (PMID 19467301)
- [the compound co-treated with Dietary Sucrose] results in decreased expression of DAP protein (PMID 39910959)
- [Streptozocin co-treated with the compound co-treated with Diethylhexyl Phthalate] results in increased expression of DAPL1 mRNA (PMID 33484791)
- 3,4,3',4'-tetrachlorobiphenyl inhibits the reaction [the compound results in increased expression of DBP mRNA] (PMID 19467301)
- 3,4,3',4'-tetrachlorobiphenyl inhibits the reaction [the compound results in increased expression of DCAF11 mRNA] (PMID 19467301)
- 3,4,3',4'-tetrachlorobiphenyl inhibits the reaction [the compound results in increased expression of DCUN1D3 mRNA] (PMID 19467301)
- torularhodin inhibits the reaction [the compound results in decreased expression of DDC protein] (PMID 36234935)
- 7,14-dihydroxydocosa-4,8,10,12,16,19-hexaenoic acid inhibits the reaction [the compound results in increased expression of DDIT3 protein] (PMID 29414781)
- Acetylcysteine inhibits the reaction [[bisphenol A co-treated with the compound co-treated with Cholesterol co-treated with Cholic Acid] results in increased expression of DDIT3 protein] (PMID 35622622)
- [bisphenol A co-treated with the compound co-treated with Cholesterol co-treated with Cholic Acid] results in increased expression of DDIT3 protein (PMID 35622622)
- [caffeic acid phenethyl ester co-treated with the compound] results in decreased expression of DDIT3 mRNA (PMID 28223344)
- Exenatide inhibits the reaction [the compound results in increased expression of DDIT3 protein] (PMID 30253173)
- ginsenoside Rg3 inhibits the reaction [[Streptozocin co-treated with the compound] results in increased expression of DDIT3 protein] (PMID 39579577)
- GW 4064 inhibits the reaction [[caffeic acid phenethyl ester co-treated with the compound] results in decreased expression of DDIT3 mRNA] (PMID 28223344)
- [N-palmitoylsphingosine co-treated with the compound] results in increased expression of DDIT3 mRNA (PMID 28223344)
- NR1H4 protein affects the reaction [[caffeic acid phenethyl ester co-treated with the compound] results in decreased expression of DDIT3 mRNA] (PMID 28223344)
- obeticholic acid inhibits the reaction [the compound results in increased expression of DDIT3 protein] (PMID 26655953)
- [PTPN1 gene mutant form results in increased susceptibility to the compound] which results in increased cleavage of DDIT3 protein (PMID 22509299)
- [PTPN1 gene mutant form results in increased susceptibility to the compound] which results in increased expression of DDIT3 mRNA (PMID 22509299)
- SNHG14 affects the reaction [the compound results in increased expression of DDIT3 protein] (PMID 37009739)
- [Streptozocin co-treated with the compound] results in increased expression of DDIT3 protein (PMID 39579577)
- ursodoxicoltaurine inhibits the reaction [[N-palmitoylsphingosine co-treated with the compound] results in increased expression of DDIT3 mRNA] (PMID 28223344)
- Rimonabant inhibits the reaction [the compound results in decreased expression of DDX27 mRNA] (PMID 19030233)
- Rimonabant inhibits the reaction [the compound results in increased expression of DDX3X mRNA] (PMID 19030233)
- [Cadmium co-treated with the compound] results in decreased expression of DDX4 protein (PMID 36084736)
- 3,4,3',4'-tetrachlorobiphenyl inhibits the reaction [the compound results in increased expression of DDX5 mRNA] (PMID 19467301)
- [the compound co-treated with Dietary Sucrose] results in increased expression of DECR1 mRNA (PMID 28433925)
- [the compound co-treated with perfluoro-n-nonanoic acid] results in decreased expression of DEFB7 mRNA (PMID 33483757)
- [the compound co-treated with perfluorooctane sulfonic acid] results in decreased expression of DEFB7 mRNA (PMID 33483757)
- [caffeic acid phenethyl ester co-treated with the compound] results in decreased expression of DEGS2 mRNA (PMID 28223344)
- GW 4064 inhibits the reaction [[caffeic acid phenethyl ester co-treated with the compound] results in decreased expression of DEGS2 mRNA] (PMID 28223344)
- NR1H4 protein affects the reaction [[caffeic acid phenethyl ester co-treated with the compound] results in decreased expression of DEGS2 mRNA] (PMID 28223344)
- [the compound co-treated with Dietary Sucrose] results in decreased expression of DENR protein (PMID 39910959)
- Diethylhexyl Phthalate inhibits the reaction [[Streptozocin co-treated with the compound] results in increased expression of DERL3 mRNA] (PMID 33484791)

Compound: Dietary Fats (MeSH D004041)
